Menaquinone biosynthesis in Corynebacterium efficiens (strain DSM 44549 / YS-314 / AJ 12310 / JCM 11189 / NBRC 100395)

Class: Quinol/quinone metabolism

Member: 2-succinyl-5-enolpyruvyl-6-hydroxy-3-cyclohexene-1-carboxylate synthase, gene menD (CE0478), UniProt Q8FSB6, EC 2.2.1.9
  isochorismate + 2-oxoglutarate + H(+) = 5-enolpyruvoyl-6-hydroxy-2-succinyl-cyclohex-3-ene-1-carboxylate + CO2 [RHEA:25593]
  Cofactors: Mg(2+), Mn(2+), thiamine diphosphate
  Evidence for the pathway: by sequence model

Sub-pathway: menaquinol from 1,4-dihydroxy-2-naphthoate
Step 2 of 2: Demethylmenaquinone methyltransferase, gene menG (CE0481), UniProt Q8FSB3, EC 2.1.1.163
  a 2-demethylmenaquinol + S-adenosyl-L-methionine = a menaquinol + S-adenosyl-L-homocysteine + H(+) [RHEA:42640]
  Evidence for the pathway: by sequence model
